GMP biosynthesis in Pseudomonas putida (strain ATCC 47054 / DSM 6125 / CFBP 8728 / NCIMB 11950 / KT2440)

Class: Purine metabolism

Sub-pathway: GMP from XMP (L-Gln route)
Step 1 of 1: GMP synthase [glutamine-hydrolyzing], gene guaA (PP_1032), UniProt Q88P21, EC 6.3.5.2
  XMP + L-glutamine + ATP + H2O = GMP + L-glutamate + AMP + diphosphate + 2 H(+) [RHEA:11680]
  Function: Catalyzes the synthesis of GMP from XMP.
  Evidence for the pathway: by sequence model
